Relations of Homo sapiens LINC02645 in Comparative Toxicogenomics Database, through Pathway Commons

LINC02645 is affected by aflatoxin B1 [PMID 30157460].